POFUT1 (protein O-fucosyltransferase 1)
Signalling relations curated in SPIKE. Organism: Homo sapiens.

- Interacts with: H2AX (IP) [PMID 20000738]